SGSM2 (Homo sapiens): relations recorded in Comparative Toxicogenomics Database
This database curates links between chemicals and genes. Its gene-to-gene pairs are inferred by rule, often only because both genes are linked to the same chemical, so the cited papers may not show a direct effect.

SGSM2 has its expression controlled by INS [PMID 28628672].
SGSM2 is affected by (+)-catechin [PMID 24763279]; 2-methylcholine [PMID 21179406]; 3-isobutyl-1-methyl-7H-xanthine [PMID 28628672]; 4,4'-sulfonyldiphenol [PMID 28628672]; Aflatoxin B2 alpha [PMID 30157460]; Vitamin E [PMID 19244175]; aflatoxin B1 [PMID 30157460]; benzo[a]pyrene [PMID 30157460]; benzo[e]pyrene [PMID 30157460]; cisplatin [PMID 27392435]; cyclosporin A [PMID 25562108]; dexamethasone [PMID 28628672]; doxorubicin [PMID 29803840]; indometacin [PMID 28628672]; methapyrilene [PMID 30157460]; methylmercury chloride [PMID 28001369]; sunitinib [PMID 31533062]; temozolomide [PMID 31758290]; toluene [PMID 26717081]; valproic acid [PMID 29154799].